Caption: Our current hypothesis of the biosynthetic pathway of the melanogenic components of MFCs and RFCs. The oxidation of DHI and DHICA via DOPAchrome forms MFCs (EM). On the other hand, the PB-DOPAquinone and DOPAchrome formed by the reaction of DOPAquinone and DOPAchrome with salmon proteins produce PB-DOPA and PB-DHI included in RFCs
Paper: Eumelanin Detection in Melanized Focal Changes but Not in Red Focal Changes on Atlantic Salmon (Salmo salar) Fillets. Kazumasa Wakamatsu, et al. Int J Mol Sci. 2023 Dec;24(23). PMC10706398, F8
Pathway figure: Our current hypothesis of the biosynthetic pathway of the melanogenic components of MFCs and RFCs
